Pathway: phospholipid metabolism
Organism: Escherichia coli O157:H7 (strain EC4115 / EHEC)

Class: Lipid metabolism

Member: Phosphate acyltransferase, gene plsX (ECH74115_1469), UniProt B5YVV8, EC 2.3.1.274
  a fatty acyl-[ACP] + phosphate = an acyl phosphate + holo-[ACP] [RHEA:42292]
  Location: Cytoplasm
  Evidence for the pathway: by sequence model
Member: Glycerol-3-phosphate acyltransferase, gene plsY (ECH74115_4371), UniProt B5YR99, EC 2.3.1.15, 2.3.1.n5
  sn-glycerol 3-phosphate + an acyl-CoA = a 1-acyl-sn-glycero-3-phosphate + CoA [RHEA:15325]
  a fatty acyl-[ACP] + sn-glycerol 3-phosphate = a 1-acyl-sn-glycero-3-phosphate + holo-[ACP] [RHEA:42300]
  Location: Cell inner membrane; Multi-pass membrane protein
  Function: Catalyzes the transfer of an acyl group from acyl-ACP to glycerol-3-phosphate (G3P) to form lysophosphatidic acid (LPA). This enzyme can also utilize acyl-CoA as fatty acyl donor, but not acyl-PO(4).
  Evidence for the pathway: by sequence model
